Ccdc3, Apoe mouse PMID:36281455
GO-CAM causal activity model. Organism: Mus musculus.
Gene products: Apoe, Ccdc3

Steps, upstream to downstream:
1. activity of Ccdc3 [genetic interaction: PMID 36281455]
   is causally upstream of or within step 2 (cholesterol metabolic process) [genetic interaction: PMID 36281455]
2. cholesterol metabolic process
   occurs in: artery [PMID 36281455]
3. activity of Ccdc3 [genetic interaction: PMID 36281455]
   is causally upstream of or within step 4 (fatty acid metabolic process) [genetic interaction: PMID 36281455]
4. fatty acid metabolic process
   occurs in: artery [PMID 36281455]
5. activity of Ccdc3 [genetic interaction: PMID 36281455]
   is causally upstream of or within calcium ion homeostasis [genetic interaction: PMID 36281455]
6. activity of Ccdc3 [genetic interaction: PMID 36281455]
   is causally upstream of or within step 7 (blood vessel development) [genetic interaction: PMID 36281455]
7. blood vessel development
   occurs in: artery [PMID 36281455]
8. activity of Ccdc3 [genetic interaction: PMID 36281455]
   is causally upstream of or within step 9 (signal transduction) [genetic interaction: PMID 36281455]
9. signal transduction
   MEF2C-KLF2-mediated transcriptional pathway
10. activity of Apoe [genetic interaction: PMID 36281455]
   is causally upstream of or within step 11 (cholesterol metabolic process) [genetic interaction: PMID 36281455]
11. cholesterol metabolic process
   occurs in: artery [PMID 36281455]
12. activity of Apoe [genetic interaction: PMID 36281455]
   is causally upstream of or within step 13 (fatty acid metabolic process) [genetic interaction: PMID 36281455]
13. fatty acid metabolic process
   occurs in: artery [PMID 36281455]
14. activity of Apoe [genetic interaction: PMID 36281455]
   is causally upstream of or within calcium ion homeostasis [genetic interaction: PMID 36281455]
15. activity of Apoe [genetic interaction: PMID 36281455]
   is causally upstream of or within step 16 (blood vessel development) [genetic interaction: PMID 36281455]
16. blood vessel development
   occurs in: artery [PMID 36281455]
17. activity of Apoe [genetic interaction: PMID 36281455]
   is causally upstream of or within step 18 (signal transduction) [genetic interaction: PMID 36281455]
18. signal transduction
   MEF2C-KLF2-mediated transcriptional pathway